cggR regulon
Bacillus subtilis 168, SubtiWiki

central glycolytic genes regulator

Regulator gene: transcriptional regulator of gapA
Function: transcriptional regulator
Locus: BSU_33950

Repressed targets (6):
Operon cggR-gapA-pgk-tpi-pgm-eno
  - cggR (BSU_33950), central glycolytic genes regulator
  - gapA (BSU_33940), glyceraldehyde-3-phosphate dehydrogenase
  - pgk (BSU_33930), phosphoglycerate kinase
  - tpi (BSU_33920), triosephosphate isomerase
  - pgm (BSU_33910), 2,3-bisphosphoglycerate-independent phosphoglycerate mutase
  - eno (BSU_33900), enolase
